YcjW - Listeriaceae
Listeriaceae, RegPrecise 3

Biological process: Sugar utilization
Regulator family: LacI
Regulator type: Transcription factor
Regulation mode: repressor
Genomes: Listeria monocytogenes EGD-e (10 genes); Listeria innocua Clip11262 (9 genes); Listeria welshimeri serovar 6b str. SLCC5334 (9 genes)
Most common sites: AACCGGGAGCGCTCCCACAA, TTGTGGGAGCGCTCCCGGTT, AACTGGGAGCGATTCCATAA

Regulated gene orthologs, most conserved first:
- ycjW (Hypothetical sugar utilization transcriptional regulator YcjW, LacI family): 3 of 3 genomes (lmo2842, lin2974, lwe2771)
- sucP (Putative sucrose phosphorylase (EC 2.4.1.7)): 3 of 3 genomes (lmo2841, lin2973, lwe2770)
- ycjN (Sugar ABC transport system, periplasmic binding protein YcjN): 3 of 3 genomes (lmo2839, lin2972, lwe2769)
- ycjO (Sugar ABC transport system, permease protein YcjO): 3 of 3 genomes (lmo2838, lin2971, lwe2768)
- ycjP (Sugar ABC transport system, permease protein YcjP): 3 of 3 genomes (lmo2837, lin2970, lwe2767)
- ycjQ (Zinc-type alcohol dehydrogenase YcjQ): 3 of 3 genomes (lmo2836, lin2969, lwe2766)
- ycjS (Putative oxidoreductase YcjS (EC 1.-.-.-), NADH-binding): 3 of 3 genomes (lmo2834, lin2967, lwe2764)
- ycjT (Uncharacterized sugar phosphorylase (EC 2.4.1.-)): 3 of 3 genomes (lmo2833, lin2966, lwe2763)
- ycjR (Sugar phosphate isomerases/epimerases family protein YcjR): 1 of 3 genomes (lwe2765)
